glycine N-phenylacetyltransferase
EC 2.3.1.192
Class: Transferases > Acyltransferases > Transferring groups other than aminoacyl groups
Systematic name: phenylacetyl-CoA:glycine N-phenylacetyltransferase
Also called: arylacetyl-CoA N-acyltransferase; arylacetyltransferase; GAT (gene name)

Reaction:
- phenylacetyl-CoA + glycine = CoA + phenylacetylglycine

Reactions in KEGG:
- Phenylacetyl-CoA + Glycine <=> Phenylacetylglycine + CoA (R05841)

Substrates:
- phenylacetyl-CoA; glycine

Products:
- CoA; phenylacetylglycine

Pathways:
- Phenylalanine metabolism (map00360)

Comment:
- Not identical with EC 2.3.1.13 (glycine N-acyltransferase). This enzyme was purified from bovine liver mitochondria. L-asparagine, L-glutamine and L-arginine are alternative substrates to glycine, but have higher Km values.

Orthologs:
- glycine N-phenylacetyltransferase (GLYAL, K15517)

History:
- EC 2.3.1.192 created 2010

References:
- Nandi DL et al. Benzoyl-coenzyme A:glycine N-acyltransferase and phenylacetyl-coenzyme A:glycine N-acyltransferase from bovine liver mitochondria. Purification and characterization. J Biol Chem 254:7230-7 (1979) PMID:457678
- Kelley M and Vessey DA. The effects of ions on the conjugation of xenobiotics by the aralkyl-CoA and arylacetyl-CoA N-acyltransferases from bovine liver mitochondria. J Biochem Toxicol 5:125-35 (1990) PMID:2283662
- Vessey DA and Lau E. Determination of the sequence of the arylacetyl acyl-CoA:amino acid N-acyltransferase from bovine liver mitochondria and its homology to the aralkyl acyl-CoA:amino acid N-acyltransferase. J Biochem Mol Toxicol 12:275-9 (1998) PMID:9664233
